MNXR118596: soyasapogenol A glucuronosyltransferase

Reaction: UDP + H(+) + soyasapogenol A 3-O-beta-D-glucuronate = UDP-alpha-D-glucuronate + soyasapogenol A
Mass and charge balanced.
Compounds:
- UDP (MNXM1102128; chebi:58223), C9H11N2O12P2, charge -3, SMILES O=C1C=CN([C@@H]2O[C@H](COP(=O)([O-])OP(=O)([O-])[O-])[C@@H](O)[C@H]2O)C(=O)N1
- H(+) (MNXM1; mnx:PROTON), H, charge 1, SMILES [H+]
- soyasapogenol A 3-O-beta-D-glucuronate (MNXM7779; chebi:62443), C36H57O10, charge -1, SMILES CC1(C)C[C@H]2C3=CC[C@@H]4[C@@]5(C)CC[C@H](O[C@@H]6O[C@H](C(=O)[O-])[C@@H](O)[C@H](O)[C@H]6O)[C@](C)(CO)[C@@H]5CC[C@@]4(C)[C@]3(C)CC[C@@]2(C)[C@H](O)[C@@H]1O
- UDP-alpha-D-glucuronate (MNXM1104890; chebi:58052), C15H19N2O18P2, charge -3, SMILES O=C1C=CN([C@@H]2O[C@H](COP(=O)([O-])OP(=O)([O-])O[C@H]3O[C@H](C(=O)[O-])[C@@H](O)[C@H](O)[C@H]3O)[C@@H](O)[C@H]2O)C(=O)N1
- soyasapogenol A (MNXM740198; chebi:62440), C30H50O4, charge 0, SMILES CC1(C)C[C@H]2C3=CC[C@@H]4[C@@]5(C)CC[C@H](O)[C@](C)(CO)[C@@H]5CC[C@@]4(C)[C@]3(C)CC[C@@]2(C)[C@H](O)[C@@H]1O
EC numbers: 2.4.1.262 (soyasapogenol glucuronosyltransferase)

The same reaction in each source database:
- MetaCyc RXN-14287 (soyasapogenol A glucuronosyltransferase): UDP-alpha-D-glucuronate + soyasapogenol A => soyasapogenol A 3-O-beta-glucuronate + UDP + H+
- Rhea 31479: soyasapogenol A + UDP-alpha-D-glucuronate = soyasapogenol A 3-O-beta-D-glucuronate + UDP + H(+)
- ModelSEED rxn47913 (soyasapogenol A glucuronosyltransferase): UDPglucuronate + Soyasapogenol A = UDP + soyasapogenol A 3-O-beta-glucuronate
